MNXR162229: Phospholipase D (14:0/16:1(9Z)) (phosphatidylethanolamine)

Reaction: 1-tetradecanoyl-2-9-hexadecenoyl-sn-glycerol-3-phosphate (MNXM1093515) + ethanolamine (MNXM218) = Phosphatidylethanolamine(14:0/16:1(9Z)) (MNXM1093836) + H2O (WATER)
Not balanced or not checked.

The same reaction in each source database:
- BiGG PLDPE_MYRS_HDE_c (Phospholipase D (14:0/16:1(9Z)) (phosphatidylethanolamine)): Ethanolamine + H+ + 1-tetradecanoyl-2-9-hexadecenoyl-sn-glycerol-3-phosphate = H2O H2O + Phosphatidylethanolamine(14:0/16:1(9Z))
